Myelination
Type: phenotype
Organism: Homo sapiens
Identifier: SIGNOR-PH206

Curated causal relations that act on it:
1. GLI2 (Transcription activator GLI2) up-regulates Myelination (phenotype) (indirect).
  Evidence (NBK6142; Whilst shh signalling is required for ventral oligodendrogenesis in the entire central nervous system, Gli2 activity only regulates oligodendrocyte development in the ventral spinal cord. Gli3 plays a nonessential role in ventral oligodendrogenesis during normal development.)
2. MAG (Myelin-associated glycoprotein) up-regulates Myelination (phenotype) (indirect).
  Evidence (PMID 17241126): The myelin-associated glycoprotein (MAG) is a type I transmembrane glycoprotein localized in periaxonal Schwann cell and oligodendroglial membranes of myelin sheaths where it functions in glia-axon interactions.
3. MAL (Myelin and lymphocyte protein) up-regulates Myelination (phenotype) (indirect).
  Evidence (PMID 15337780): Our results demonstrate a critical role for MAL in the maintenance of central nervous system paranodes
4. MBP (Myelin basic protein) up-regulates Myelination (phenotype) (indirect).
  Evidence (PMID 31066630): Myelin basic protein (MBP) is essential for the compaction of the two adjacent cytoplasmic membrane surfaces into the major dense line of myelin.
5. MOG (Myelin-oligodendrocyte glycoprotein) up-regulates Myelination (phenotype) (indirect).
  Evidence (PMID 33290135): Myelin oligodendrocyte glycoprotein (MOG) is a nervous system protein expressed by oligodendrocytes to constitute the myelin sheath.
6. OPALIN (Opalin) up-regulates Myelination (phenotype) (indirect).
  Evidence (PMID 18490449): Opalin protein is a type 1 transmembrane sialylglycoprotein and an oligodendrocyte-specific component of myelin membranes.
7. PLP1 (Myelin proteolipid protein) up-regulates Myelination (phenotype) (indirect).
  Evidence (PMID 26519753): Proteolipid protein (PLP) is a major component only in the CNS myelin of terrestrial species and is involved in compaction of the extracellular apposition.
8. SBF1 (Myotubularin-related protein 5) up-regulates Myelination (phenotype) (indirect).
  Evidence (PMID 20937701; Mus musculus): Reduced sciatic nerve axons and normal myelination in the absence of Mtmr5. However, Mtmr5−/− mice had significantly fewer total myelinated axons in sciatic nerves than wild-type controls (Fig. 5G).